# CZF1 regulon (part 2 of 3)

Organism: Candida albicans SC5314
Source: YEASTRACT+
Targets: 4015 genes: 26 with DNA binding evidence, 4008 with expression evidence, 19 with both
Sign: positive means that the factor raises the gene's expression

CDC24, CDC34, CDC48, CDC5, CDC50, CDC73, CDG1, CDH1, CDR1, CDR3, CDR4, CEK1, CEX1, CFL11, CFL2, CFL4, CFL5, CHK1, CHS1, CHS5, CHT1, CHT2, CIP1, CIS2, CKA1,
CLA4, CMK1, CMK2, COF1, COG4, CPH1, CPH2, CPP1, CPY1, CRC1, CRH11, CRZ1, CRZ2, CR_00010C_A, CR_00040C_A, CR_00060C_A, CR_00090C_A, CR_00110W_A, NGS1, CR_00220W_A, CR_00310C_A, CR_00910W_A, CR_01090W_A, CR_01130W_A, CR_01420W_A,
PRP24, CR_01770C_A, CR_02120C_A, FRK1, CR_02260C_A, CR_02300C_A, CR_02390W_A, CR_02460W_A, CR_02510W_A, CR_02670C_A, CR_02800C_A, CR_02880W_A, CR_03020C_A, CR_03220C_A, CR_03560W_A, CR_03580C_A, CR_03620C_A, CR_03700C_A, CR_03710C_A, CR_03730C_A, CR_04120C_A, CR_04220C_A, CR_04460C_A, CR_04760C_A, CR_04770C_A,
CR_04820W_A, CR_04870C_A, CR_05370W_A, CR_05540C_A, CR_05680C_A, MDM36, CR_05750W_A, CR_05860W_A, CR_05900W_A, CR_06030C_A, CR_06040W_A, CR_06070W_A, CR_06140W_A, CR_06250W_A, CR_06260W_A, CR_06270W_A, CR_06380C_A, CR_06500C_A, ICE2, CR_06870C_A, CR_07160C_A, CR_07170W_A, CR_07190W_A, CR_07250C_A, CR_07480W_A,
CR_07850W_A, CR_07910C_A, CR_08170C_A, CR_08300C_A, CR_08410W_A, CR_08420W_A, CR_08430W_A, CR_08450C_A, CR_08470W_A, CR_08670C_A, CR_08710W_A, CR_08720W_A, CR_08830W_A, CR_08980C_A, SLP3, CR_09040W_A, CR_09140C_A, CR_09330C_A, UBC7, CR_09410W_A, CR_09440C_A, CR_09460C_A, STU2, CR_09530C_A, CR_09700W_A,
CR_10020C_A, CR_10200W_A, CR_10230W_A, PPP1, CR_10510W_A, CR_10610C_A, CR_10640W_A, CR_10730C_A, CR_10800C_A, CR_10810C_A, CSA1, CSA2, CSC25, CSP37, CSR1, CST5, CTA2, CTA24, CTA26, CTA3, CTA7, CTA8, CTN1, CTN3, CUE5,
CUP1, CUP9, CWH8, CYB2, CYR1, CYS3, CZF1, DAC1, DAL4, DAL5, DAL81, DAL9, DAM1, DBF4, DCK1, DCP2, DDI1, DDR48, DFR1, DIT2, DLD1, DLD2, DNA2, DNM1, DOA4,
DOT1, DPP3, DUR1,2, EAF7, EAP1, ECE1, ECM21, ECM22, ECM33, ECM331, ECM4, ECM7, EFG1, EHD3, EMC9, ENA2, ENO1, EPL1, ERG7, EXG2, FAA2, FAA2-1, FAA2-3, FAV1, FAV3,
FCR1, FCY21, FET3, FET31, FET99, FGR10, FGR13, FGR22, FGR23, FGR24, FGR27, FGR29, FGR3, FGR32, FGR38, FGR6-1, FGR6-10, FGR6-3, FGR6-4, FHL1, FKH2, FLC1, FLC2, FLO8, FMO1,
FOX2, FRE10, FRP1, FTH1, FUR4, GAC2, GAD1, GAL4, GAP2, GAP4, GAP6, GCY1, GDB1, GDE1, GDI1, GGA2, GIT1, GIT2, GIT3, GIT4, GLC3, GLC7, GLG2, GLK1, GLK4,
GLN3, GLO3, GLX3, GPA2, GPH1, GPX1, GRF10, GRP2, GRR1, GRS1, GSC1, GSL1, GST2, GST3, GTT1, GTT13, GUT2, GYP1, GYP2, HAC1, HAK1, HAL9, HAP43, HAP5, HEM1,
HET1, HEX1, HEX3, HGC1, HGT10, HGT12, HGT13, HGT14, HGT16, HGT17, HGT18, HGT19, HGT2, HGT3, HGT4, HGT5, HGT8, HHO1, HHT21, HIP1, HIR1, HMI1, HMO1, HNM4, HNT2,
HOF1, HOL4, HPC2, HPD1, HSE1, HSL1, HSP104, HSP12, HSP31, HSP70, HST1, HST7, HTB1, HWP1, HXK1, HXT5, HYR3, IAH1, ICL1, IFA21, IFD6, IFE1, IFF11, IFF3, IFF4,
IFF6, IFF9, IFM1, IFM3, IFU5, IML1, IML2, INO2, INT1, IQG1, IRE1, IRO1, IRS4, IST2, ISW2, JEN2, KAR9, KCH1, KEL1, KIN2, KIN3, KIP4, KIS1, KNS1, KOG1,
KRE1, KRE6, LAP3, LAP4, LAT1, LCB4, LEM3, LIG4, LIP1, LIP4, LIP6, LKH1, LRG1, LRO1, LYS143, MAL2, MBP1, MSC7, MDG1, MDR1, MDS3, MED15, MED21, MED3, MET1,
MET15, MET3, MET4, MHP1, MIF2, MIH1, MIT1, MKC1, MKK2, MLS1, MNL1, MNN1, MNN22, MNN4, MNN45, MNR2, MOB2, MOH1, MP65, MPH1, MPS1, MPT5, MRF1, MRR1, MRR2,
MRV8, MSB2, MSH2, MSN4, MSS11, MUC1, MUM2, MUQ1, MYO5, NAB3, NAG4, NAG6, NCR1, NDT80, NGG1, NIK1, NOT4, NOT5, NPR1, NTH1, NUP, NUP159, OCH1, OLE1, OLE2,
OP4, OPI1, OPT1, OPT2, OPT3, OPT6, OPT7, OPT8, OPY2, ORC1, OSH3, OSM1, OSM2, PAN1, PBP2, PBR1, PBS2, PCK1, PDA1, PDC12, PDI1, PDK2, PDR16, PDX1, PEP7,
PEP8, PFK26, PGA10, PGA13, PGA17, PGA18, PGA23, PGA25, PGA26, PGA31, PGA32, PGA33, PGA34, PGA37, PGA4, PGA44, PGA52, PGA54, PGA55, PGA57, PGA58, PGA59, PGA6, PGA62, PGA63,
PGA7, PHB1, PHM7, PHO112, PHR1, PHR2, PIF1, PIL1, PIN3, PKC1, PKH2, PKH3, PLB1, PLB4.5, PLB5, PLC1, PLC2, PLD1, PMC1, PMR1, PMT6, PNG2, PNP1, POL3, POL93,
POS5, POT1, POX1, PPS1, PRC2, PRK1, PRN1, PRO3, PRP13, PRP22, PRX1, PRY1, PSD1, PST1, PST2, PST3, PTH2, PTP2, PTP3, PUP1, RAD52, RAD57, RBF1, RBR1, RBR2,
RBR3, RBT1, RBT4, RBT5, RBT7, RCH1, RCK2, RCT1, RDH54, REG1, REP1, REV3, RFG1, RFX2, RGA2, RGD3, RGS2, RHD3, RHO2, RHR2, RIM101, RIM15, RIM21, RIM8, RLM1,
RNR22, RNR3, RNY11, ROD1, ROT2, RPN10, RPN7, RPR1, RPT1, RRD1, RTA3, RTG3, RVS161, RVS167, SAC6, SAC7, SAP10, SAP7, SAP9, SCR1, SCS7, SCW4, SDS24, SEC10, SEC12,
SEC13, SEC24, SEC3, SEC6, SEC61, SEC62, SEF1, SEH1, SEP7, SET3, SFI1, SFL1, SFL2, SFU1, SGS1, SGT1, SHE3, SHY1, SIM1, SIP5, SIT1, SIZ1, SKN1, SKN2, SKN7,
SLA1, KER1, SLY41, SMP2, SNF1, SNF2, SNF5, SNG3, SNR52, SNT1, SOD1, SOD4, SOG2, SOL1, SOU1, SOU2, SPO7, SPO72, SPP1, SPT20, SPT5, SRB1, SRD1, SRO77, SRR1,
SRV2, SSD1, SSK1, SSP96, SSR1, SSU1, SSY5, STB3, STD1, STE50, STP1, STP2, STP4, STT3, STV1, SUA71, SUC1, SUR7, SWD1, SWE1, SWI1, SWR1, SYS1, TAC1, TAF145,
TAL1, TBF1, TCC1, TDH3, TEC1, TEF1, TEF2, TERT, TFG1, TFP1, TFS1, THI13, TKL1, TLO1, TLO10, TLO34, TLO9, TOK1, TOP2, TOS1, TOS4, TPI1, TPO3, TPO4, TPS1,
TPS2, TPS3, TRK1, TRP1, TRY6, TSA1, TSA1B, TSM1, TUB1, TUP1, TUS1, UBA1, UBC15, UBC8, UBI4, UFE1, UGA1, UGA11, UGA2, ULP3, UME6, UPC2, VAC7, VAM3, VID21,
VID27, VPS1, VPS13, VPS17, VPS21, VPS27, VPS53, VPS70, VRP1, WAL1, WH11, WHI3, WOR3, WOR4, WSC1, WSC2, WSC4, XKS1, XOG1, XUT1, XYL2, YAF9, YCP4, YCS4, YDC1,
YHB4, YKU80, YOX1, YTA6, YVC1, ZCF1, ZCF10, ZCF15, ZCF16, ZCF17, ZCF26, ZCF29, ZCF3, ZCF31, ZCF32, ZCF35, ZCF38, ZCF6, ZCF7, ZDS1

RNA-seq analysis - TF Over-expression vs WT (indirect evidence; PMID 33860578). Strain SC3514. Condition: Grown in fresh YPD medium for 3h at 30 ºC. Transcription factor gene overexpression on allele B. Genes positively regulated (1667):
AAF1, ABD1, ABP1, ABP2, ACE2, ACF2, ADAEC, ADH1, ADH2, ADH3, ADH4, ADH5, ADP1, AFG1, AGT1, AFT2, AGA1, AGE2, AGO1, AGP2, AGP3, AHP1, AKL1, AKR1, ALD6,
ALG9, ALK2, ALK8, ALS3, ALS6, ALS7, AMO1, AMS1, AOX1, APC1, APG7, APM1, APR1, AQY1, ARA1, ARE2, ARG1, ARG5,6, ARH2, ARO9, ARP3, ASC1, ASE1, ASK1, ASM3,
ASR1, ASR2, ASR3, ATC1, ATG1, ATG15, ATO2, ATS1, AUR1, AUT7, AXL2, BBC1, BCK1, BCR1, BCY1, BDF1, BEM2, BEM3, BFA1, BMH1, BMT7, BMT8, BNA4, BNI1, BNR1,
BRG1, BTA1, BUB1, BUB2, BUD14, BUD2, BUD6, C1_00020C_A, C1_00030C_A, C1_00100C_A, C1_00270W_A, C1_00310W_A, ATG18, C1_00530C_A, C1_00570C_A, C1_00630W_A, C1_00660C_A, C1_00920W_A, ORC6, C1_01130W_A, GAC1, C1_01210W_A, C1_01220C_A, C1_01290C_A, C1_01360C_A,
HOT1, C1_01400C_A, C1_01460W_A, C1_01510W_A, C1_01710W_A, C1_01840C_A, C1_01890C_A, C1_01900C_A, C1_01930W_A, C1_02240W_A, C1_02270C_A, C1_02370C_A, PMP5, C1_02730W_A, RSC2, C1_02940C_A, C1_02960C_A, C1_03050W_A, TCB3, C1_03150C_A, C1_03170C_A, C1_03270W_A, ARP7, C1_03330C_A, C1_03400W_A,
C1_03430W_A, C1_03440C_A, C1_03510C_A, C1_03870C_A, IFD1, C1_04180W_A, C1_04200C_A, C1_04220C_A, C1_04350C_A, C1_04460C_A, C1_04470C_A, C1_04530C_A, C1_04620W_A, NEO1, C1_04700C_A, C1_04790W_A, C1_04800C_A, C1_04940C_A, C1_04990C_A, C1_05100W_A, C1_05200C_A, C1_05440C_A, C1_05520W_A, C1_05670W_A, C1_05890W_A,
C1_05900W_A, C1_05920W_A, C1_05970W_A, C1_06270W_A, C1_06340W_A, C1_06420C_A, C1_06530C_A, C1_06600W_A, C1_06670W_A, C1_06820W_A, C1_06860W_A, C1_06920C_A, C1_06970C_A, C1_07010W_A, C1_07040C_A, C1_07210C_A, C1_07260C_A, C1_07340W_A, C1_07360W_A, C1_07440W_A, C1_07450W_A, C1_07810C_A, C1_07860W_A, C1_07980C_A, C1_07990C_A,
C1_08040W_A, C1_08110W_A, C1_08150C_A, OSH2, C1_08340C_A, C1_08390C_A, C1_08530W_A, YPK1, C1_08700W_A, C1_08780W_A, C1_08900W_A, C1_09000W_A, C1_09060C_A, MNN47, C1_09220W_A, C1_09280W_A, C1_09310C_A, C1_09320C_A, C1_09340C_A, C1_09430W_A, C1_09520C_A, C1_09780C_A, C1_09790C_A, C1_10060C_A, C1_10090C_A,
C1_10110W_A, C1_10140C_A, C1_10170W_A, C1_10230C_A, C1_10240C_A, C1_10280C_A, C1_10350C_A, C1_10360C_A, C1_10420C_A, C1_10440W_A, GPC1, C1_10500W_A, C1_10540C_A, C1_10580C_A, TCB1, C1_10840C_A, C1_10920W_A, C1_10980W_A, C1_11140W_A, C1_11200W_A, C1_11250W_A, C1_11260C_A, C1_11270W_A, C1_11280W_A, C1_11300C_A,
C1_11510C_A, C1_11580W_A, C1_11610C_A, C1_11620W_A, C1_11670W_A, C1_11690W_A, C1_11720W_A, C1_11730W_A, C1_11920W_A, C1_11930W_A, C1_12070C_A, POM1, C1_12140W_A, C1_12250C_A, C1_12400C_A, C1_12430W_A, C1_12700W_A, C1_12860C_A, C1_13100W_A, C1_13240W_A, C1_13430C_A, C1_13810W_A, ZMS1, C1_14030W_A, APL1,
C1_14060W_A, C1_14180W_A, C1_14190C_A, RSC8, C1_14250C_A, C1_14310W_A, C1_14450C_A, RPN11, C1_14500C_A, C1_14520W_A, C1_14550C_A, C1_14560C_A, C2_00060C_A, C2_00090W_A, C2_00110W_A, C2_00180C_A, C2_00190C_A, PRP18, C2_00220C_A, C2_00230W_A, C2_00270C_A, C2_00390C_A, C2_00510W_A, C2_00540W_A, RSC58,
C2_00730C_A, C2_00740C_A, C2_00750W_A, C2_00760C_A, C2_00770W_A, RSC4, C2_00940W_A, VPS54, ENT2, C2_01540W_A, C2_01680C_A, C2_01870C_A, C2_01930C_A, C2_02050C_A, ZRT3, C2_02190C_A, C2_02220C_A, C2_02230C_A, C2_02390W_A, C2_02410W_A, C2_02490C_A, C2_02500W_A, C2_02550C_A, C2_02660W_A, MUD2,
C2_02840C_A, C2_02920W_A, C2_02930C_A, C2_03020C_A, C2_03110W_A, C2_03140C_A, C2_03150C_A, C2_03170W_A, C2_03290W_A, C2_03360W_A, C2_03460C_A, C2_03550C_A, C2_03570C_A, C2_03760C_A, C2_03780C_A, SNF6, C2_03970W_A, C2_04180C_A, CWR1, C2_04780W_A, C2_04870C_A, C2_05130W_A, C2_05170W_A, C2_05330C_A, C2_05390C_A,
SNP1, C2_05580W_A, C2_05640W_A, OSH4, C2_05770W_A, C2_05810W_A, C2_05820W_A, C2_05860C_A, C2_05910W_A, C2_06090W_A, C2_06280C_A, C2_06320W_A, C2_06510W_A, C2_06630C_A, C2_06740W_A, C2_06890C_A, C2_06990W_A, SNF12, C2_07110C_A, C2_07180W_A, C2_07370W_A, C2_07390C_A, C2_07410W_A, C2_07440C_A, C2_07610C_A,
C2_07630C_A, C2_07720C_A, C2_07740W_A, C2_07760W_A, C2_07770C_A, C2_07980W_A, C2_08020C_A, C2_08100W_A, YCK22, C2_08320C_A, C2_08330W_A, C2_08340C_A, C2_08450W_A, C2_08690C_A, IRF1, C2_08920W_A, C2_08950W_A, C2_08960C_A, C2_09100C_A, C2_09240C_A, C2_09420W_A, RHA1, C2_09510C_A, C2_09540W_A, C2_09590C_A,
C2_09610W_A, C2_09620W_A, C2_09630C_A, C2_09680W_A, C2_09710C_A, C2_09800C_A, C2_09820W_A, C2_09980W_A, C2_10020C_A, C2_10130W_A, ECS1, C2_10300C_A, C2_10460C_A, C2_10470C_A, MIG2, C2_10600W_A, C2_10630W_A, C2_10650W_A, C2_10670W_A, C2_10680W_A, C2_10720C_A, ORC2, C2_10790C_A, C2_10810W_A, C2_10820C_A,
C2_10860C_A, C2_10870W_A, C3_00010C_A, C3_00030C_A, C3_00050C_A, C3_00100W_A, C3_00120W_A, C3_00130C_A, C3_00150W_A, C3_00230C_A, C3_00270C_A, C3_00310C_A, C3_00360W_A, C3_00400C_A, C3_00440W_A, C3_00470W_A, C3_00520W_A, C3_00590W_A, C3_00680C_A, C3_00790W_A, EIS1, C3_00890C_A, C3_00940W_A, C3_01020W_A, C3_01130C_A,
C3_01260C_A, C3_01510W_A, C3_01590W_A, C3_01660W_A, C3_01680C_A, C3_01690W_A, C3_01800C_A, PAL1, C3_01900C_A, C3_02080W_A, C3_02140C_A, PSP2, C3_02290W_A, C3_02340W_A, C3_02570W_A, C3_02630C_A, C3_02760C_A, C3_02870C_A, C3_02910W_A, WSS1, C3_02980C_A, C3_03100C_A, C3_03110W_A, C3_03150W_A, C3_03210W_A,
C3_03230C_A, MSL5, C3_03410C_A, C3_03430C_A, C3_03460C_A, PHB12, C3_03680W_A, C3_03860W_A, C3_03930W_A, C3_03980C_A, C3_04190W_A, C3_04230W_A, C3_04260W_A, C3_04410C_A, C3_04420W_A, C3_04460W_A, C3_04690C_A, C3_04700W_A, C3_04720C_A, C3_04730C_A, C3_04800C_A, C3_05250C_A, C3_05320W_A, C3_05380W_A, C3_05410W_A,
C3_05450C_A, HAL3, C3_05990C_A, C3_06110C_A, C3_06140W_A, C3_06170C_A, C3_06350W_A, C3_06400C_A, C3_06440W_A, C3_06560W_A, C3_06640W_A, C3_06660C_A, C3_06670C_A, C3_06690C_A, C3_06710W_A, TAF12, C3_07070C_A, C3_07100C_A, C3_07110W_A, DRS2, C3_07280C_A, C3_07290W_A, C3_07330W_A, C3_07370W_A, C3_07460W_A,
C3_07630C_A, RAD4, C3_07670W_A, C3_07740W_A, C3_07760C_A, C3_07770C_A, C3_07820W_A, C3_07850W_A, C3_07880C_A, C3_07900C_A, C3_07920W_A, VMA6, C4_00030C_A, C4_00050W_A, C4_00060W_A, C4_00070C_A, C4_00080C_A, C4_00100C_A, C4_00190W_A, C4_00260W_A, C4_00420C_A, C4_00460C_A, C4_00530C_A, C4_00590C_A, C4_00680W_A,
C4_00840W_A, C4_01220C_A, C4_01230C_A, C4_01420W_A, C4_01830C_A, C4_01860C_A, C4_01910W_A, C4_02170C_A, HQD2, C4_02330C_A, C4_02340W_A, C4_02570C_A, C4_02620C_A, C4_02660W_A, C4_02690W_A, C4_02740W_A, C4_02920W_A, C4_03000C_A, C4_03130W_A, C4_03460C_A, C4_03500C_A, C4_03710C_A, C4_03990C_A, C4_04010W_A, C4_04140W_A,
C4_04190C_A, C4_04200C_A, C4_04240C_A, C4_04250W_A, C4_04270W_A, C4_04380C_A, C4_04400C_A, SAK1, C4_04510W_A, C4_04560C_A, C4_04620C_A, C4_04660C_A, C4_04670C_A, C4_04800W_A, C4_04860W_A, C4_04920W_A, C4_04980W_A, C4_04990C_A, C4_05080C_A, C4_05350W_A, C4_05440C_A, C4_05580C_A, C4_05590W_A, SEG1, C4_05630W_A,
C4_05790W_A, C4_05900C_A, C4_05980C_A, NUM11, C4_06140C_A, C4_06150C_A, C4_06420W_A, C4_06620C_A, C4_06660W_A, C4_06730C_A, C4_06740C_A, C4_06770W_A, RVB1, MNN46, C4_07040W_A, C4_07080C_A, C4_07130W_A, C4_07200C_A, C4_07210W_A, C4_07220C_A, C5_00080C_A, C5_00100C_A, C5_00140C_A, C5_00150C_A, C5_00160W_A,
C5_00230C_A, C5_00330C_A, C5_00380W_A, C5_00390C_A, C5_00800C_A, C5_01070C_A, C5_01220W_A, C5_01260W_A, C5_01350W_A, C5_01420W_A, C5_01440C_A, C5_01470C_A, C5_01530C_A, C5_01590W_A, C5_01880C_A, INP54, RIB2, DOP1, C5_02110W_A, OPY1, C5_02500C_A, C5_02510C_A, C5_02640W_A, C5_03140C_A, C5_03170C_A,
C5_03430W_A, C5_03490C_A, C5_03510C_A, C5_03520W_A, C5_03570W_A, C5_03710C_A, C5_03810C_A, C5_03830C_A, C5_03930C_A, C5_03960W_A, C5_04050W_A, C5_04140W_A, C5_04260W_A, C5_04380C_A, C5_04390C_A, C5_04470C_A, C5_04480C_A, C5_04870W_A, C5_04940W_A, C5_05200C_A, COR1, C5_05270C_A, C5_05360C_A, C5_05440C_A, C5_05510C_A,
C6_00080C_A, RHT1, C6_00170C_A, C6_00180C_A, C6_00210W_A, C6_00240C_A, C6_00250W_A, C6_00260W_A, C6_00270W_A, C6_00290W_A, C6_00310W_A, C6_00540W_A, C6_00710W_A, C6_00770C_A, C6_00800C_A, C6_00810C_A, C6_00890W_A, AIP5, C6_00930C_A, C6_00940C_A, C6_01450C_A, C6_01460C_A, C6_01560W_A, GBU1, C6_01850W_A,
C6_02020C_A, C6_02030C_A, SLM2, C6_02090C_A, CMI1, C6_02140W_A, C6_02190C_A, C6_02330W_A, C6_02420W_A, C6_02490C_A, C6_02580W_A, VPS9, C6_02640C_A, C6_02650C_A, C6_02660C_A, C6_02810C_A, C6_02930W_A, C6_02990W_A, C6_03050C_A, C6_03180C_A, C6_03310W_A, C6_03360C_A, C6_03370W_A, C6_03460W_A, C6_03620C_A,
C6_03990C_A, C6_04140C_A, C6_04290W_A, C6_04410C_A, C6_04420W_A, C6_04440C_A, C6_04470C_A, C6_04550C_A, C6_04650W_A, C7_00010C_A, C7_00030W_A, C7_00070C_A, C7_00200W_A, C7_00210C_A, C7_00230W_A, C7_00260C_A, C7_00350C_A, C7_00410C_A, C7_00430W_A, C7_00610C_A, C7_00630C_A, INP52, C7_00770W_A, C7_00830C_A, GDA100,
C7_00880C_A, MSC3, C7_01100C_A, C7_01170C_A, C7_01230C_A, C7_01390W_A, C7_01430C_A, C7_01940C_A, C7_01950W_A, C7_01960W_A, C7_02010C_A, C7_02110W_A, C7_02170C_A, C7_02190W_A, C7_02420C_A, C7_02430C_A, C7_02540W_A, C7_02630W_A, C7_02850W_A, DOA10, C7_02920W_A, C7_03030W_A, C7_03140W_A, C7_03150W_A, C7_03160W_A,
C7_03200C_A, C7_03230C_A, C7_03240W_A, C7_03480W_A, C7_03560W_A, C7_03620C_A, C7_03860W_A, C7_03890C_A, C7_03980W_A, C7_04000W_A, SSQ1, C7_04090C_A, ENV7, C7_04120W_A, C7_04280C_A, C7_04310C_A, CAN1, CAP4, CAS4, CAT1, CAT2, CCR4, CCS1, CCT6, CCT8,
CDC11, CDC13, CDC14, CDC19, CDC20, CDC21, CDC23, CDC24, CDC34, CDC4, CDC48, CDC5, CDC50, CDC7, CDC73, CDG1, CDH1, CDR1, CDR2, CDR3, CDR4, CEK1, CEX1, CFL11, CFL2,
CFL4, CFL5, CGT1, CHK1, CHS1, CHS5, CHT1, CHT2, CIP1, CIS2, CKA1, CLA4, CMK1, CMK2, CNH1, COF1, COG4, COQ6, COX15, COX4, CPH1, CPH2, CPP1, CPY1, CRC1,
CRH11, CRN1, CRZ1, CRZ2, CR_00010C_A, CR_00040C_A, CR_00060C_A, CR_00090C_A, CR_00110W_A, NGS1, CR_00220W_A, CR_00310C_A, CR_00350W_A, CR_00450C_A, VHR1, CR_00910W_A, CR_01090W_A, TAF10, CR_01130W_A, CR_01420W_A, PRP24, CR_01770C_A, CR_02120C_A, FRK1, CR_02260C_A,
CR_02300C_A, CR_02390W_A, CR_02460W_A, CR_02510W_A, CR_02670C_A, CR_02800C_A, CR_02880W_A, CR_03020C_A, CR_03220C_A, CR_03250C_A, CR_03340C_A, CR_03560W_A, CR_03580C_A, CR_03620C_A, CR_03700C_A, CR_03710C_A, CR_03730C_A, TAF12L, SEC63, CR_04120C_A, ARP5, CR_04220C_A, CR_04450C_A, CR_04460C_A, CR_04760C_A,
CR_04770C_A, CR_04820W_A, CR_04870C_A, BIR1, CR_05370W_A, CR_05440W_A, CR_05460W_A, CR_05540C_A, MDM36, CR_05750W_A, CR_05760C_A, CR_05860W_A, CR_05900W_A, CR_05980W_A, CR_06030C_A, CR_06040W_A, CR_06070W_A, CR_06140W_A, CR_06250W_A, CR_06260W_A, CR_06270W_A, CR_06290C_A, CR_06380C_A, CR_06500C_A, ICE2,
CR_07160C_A, CR_07170W_A, CR_07190W_A, CR_07250C_A, CR_07480W_A, CR_07850W_A, CR_07910C_A, CR_07920W_A, CR_08040W_A, CR_08050C_A, CR_08170C_A, CR_08200C_A, CR_08290W_A, CR_08300C_A, CR_08330W_A, CR_08410W_A, CR_08420W_A, CR_08430W_A, CR_08450C_A, CR_08470W_A, CR_08650C_A, CR_08670C_A, CR_08680C_A, CR_08710W_A, CR_08720W_A,
CR_08980C_A, SLP3, CR_09040W_A, CR_09050C_A, CR_09140C_A, CR_09190C_A, CR_09330C_A, UBC7, CR_09410W_A, CR_09440C_A, CR_09460C_A, STU2, CR_09530C_A, CR_09620C_A, CR_09700W_A, CR_10020C_A, CR_10200W_A, CR_10230W_A, CR_10310W_A, PPP1, CR_10500C_A, CR_10510W_A, VPS3, CR_10610C_A, CR_10640W_A,
CR_10730C_A, CR_10800C_A, CR_10810C_A, CSA1, CSC25, CSP37, CSR1, CST20, CST5, CTA2, CTA24, CTA26, CTA3, CTA4, CTA7, CTA8, CTN1, CTN3, CUE5, CUP1, CUP9, CWH8, CWT1, CYB2, CYR1,
CYS3, CZF1, DAC1, DAL4, DAL5, DAL52, DAL81, DAL9, DAM1, DBF4, DCK1, DCP2, DDI1, DDR48, DEF1, DFR1, DIT2, DLD1, DLD2, DNM1, DOA4, DOG1, DOT1, DOT5, DUR3,
EAF7, EAP1, ECE1, ECM21, ECM33, ECM331, ECM4, ECM7, EFG1, EHD3, EMC9, ENA2, ENO1, EPL1, ERG7, ESA1, EXG2, FAA2, FAA2-1, FAA2-3, FAV1, FAV3, FCR1, FCY2, FCY21,
FDH3, FET3, FET31, FET99, FGR10, FGR13, FGR14, FGR2, FGR22, FGR23, FGR27, FGR29, FGR3, FGR32, FGR38, FGR6-1, FGR6-10, FGR6-3, FGR6-4, FHL1, FKH2, FLC1, FLC2, FLO8, FLO9,
FMO1, FMP27, FOX2, FRE10, FRP1, FTH1, FUR4, GAC2, GAD1, GAL4, GAP2, GAP4, GAP6, GCY1, GDB1, GDE1, GDI1, GGA2, GIT1, GIT2, GIT3, GIT4, GLC3, GLC7, GLE1,
GLK1, GLK4, GLN3, GLO3, GLX3, GPA2, GPH1, GPR1, GPX1, GRF10, GRP2, GRR1, GRS1, GSC1, GSL1, GST2, GST3, GSY1, GTT1, GTT13, GUT2, GYP1, GYP2, HAC1, HAK1,
HAL9, HAP43, HAP5, HAT2, HDA1, HEM1, HEM13, HET1, HEX1, HEX3, HGC1, HGT10, HGT12, HGT13, HGT14, HGT17, HGT18, HGT19, HGT2, HGT3, HGT4, HGT5, HGT6, HGT7, HGT8,
HGT9, HHO1, HHT21, HIP1, HIR1, HLJ1, HMI1, HMO1, HNT2, HOF1, HOL4, HOS3, HPA2, HPC2, HPD1, HRK1, HSE1, HSL1, HSP104, HSP12, HSP31, HSP70, HST1, HST7, HTB1,
HWP1, HXK1, HXT5, HYR3, IAH1, ICL1, IFA21, IFD6, IFE1, IFF11, IFF3, IFF4, IFF6, IFM1, IFM3, IFU5, IHD1, IHD2, IML1, IML2, INO2, INT1, IPP1, IQG1, IRE1,
IRO1, IRS4, IST2, ISW2, JEN1, JEN2, KAR9, KCH1, KEL1, KIN2, KIN3, KIP4, KIS1, KNS1, KOG1, KRE1, KRE6, KSR1, LAP3, LAP4, LAT1, LCB4, LEM3, LIG4, LIP1,
LIP6, LKH1, LPI9, LRG1, LRO1, LSC2, LYS142, LYS143, MAL2, MBP1, MSC7, MCT1, MDG1, MDH1-1, MDM34, MDR1, MDS3, MED15, MED21, MED3, MED4, MET1, MET10, MET15, MET3,
MET4, MHP1, MIF2, MIH1, MIT1, MKC1, MKK2, MLH3, MLS1, MNL1, MNN1, MNN10, MNN21, MNN22, MNN4, MNN45, MNR2, MOB1, MOB2, MOH1, MP65, MPH1, MPS1, MPT5, MRF1,
MRR1, MRR2, MRV8, MSB2, MSH2, MSN4, MSN5, MSS4, MUC1, MUM2, MUQ1, MYO5, NAB3, NAG3, NAG4, NAG6, NCR1, NDT80, NGG1, NIK1, NOT4, NOT5, NPL6, NPR1, NSP1,
NTH1, NUP, NUP159, OCH1, OLE1, OLE2, OP4, OPI1, OPT1, OPT2, OPT3, OPT5, OPT6, OPT7, OPT8, OPY2, ORC1, OSH3, OSM1, OSM2, PAN1, PAPALPHA, PBP2, PBR1, PBS2,
PCD1, PCK1, PCL7, PDA1, PDC11, PDC12, PDI1, PDK2, PDR16, PDX1, PEP12, PEP7, PEP8, PEX19, PFK2, PFK26, PGA10, PGA12, PGA13, PGA17, PGA18, PGA23, PGA25, PGA26, PGA31,
PGA32, PGA33, PGA34, PGA37, PGA4, PGA44, PGA48, PGA52, PGA54, PGA55, PGA57, PGA58, PGA59, PGA6, PGA62, PGA63, PGA7, PGI1, PHB1, PHM7, PHO112, PHR1, PHR2, PHR3, PIF1,
PIKALPHA, PIL1, PIN3, PKC1, PKH2, PKH3, PLB1, PLB4.5, PLB5, PLC1, PLC2, PLD1, PMC1, PMR1, PMT1, PMT6, PNG2, PNP1, POL3, POL93, POS5, POT1, POX1, POX1-3, PPS1,
PRC2, PRE1, PRE5, PRK1, PRN1, PRO3, PRP13, PRP22, PRP8, PRX1, PRY1, PSD1, PST1, PST2, PST3, PTC1, PTH2, PTK2, PTP1, PTP2, PTP3, PTR3, PUP1, PXP2, RAD14,
RAD16, RAD18, RAD3, RAD52, RAD53, RAD57, RAX1, RBF1, RBR1, RBR2, RBR3, RBT1, RBT4, RBT5, RBT7, RCA1, RCH1, RCK2, RDH54, REG1, REP1, REV3, RFG1, RFX2, RGA2,
RGD1, RGD3, RGS2, RHD3, RHO2, RHR2, RIA1, RIB1, RIM101, RIM15, RIM21, RIM8, RIO2, RLM1, RNR22, RNR3, RNY11, ROD1, ROM2, ROT2, RPN10, RPN7, RPO21, RPP0, RPP1B,
RPT1, RRD1, RTA3, RTG3, RVB2, RVS161, RVS167, SAC6, SAC7, SAP10, SAP7, SAP9, SCR1, SCS7, SCW4, SDS24, SEC10, SEC12, SEC13, SEC14, SEC21, SEC24, SEC3, SEC6, SEC61,
SEC62, SEF1, SEH1, SEP7, SET3, SFI1, SFL1, SFL2, SFU1, SGS1, SGT1, SGT2, SHE3, SHY1, SIM1, SIP5, SIT1, SIZ1, SKI2, SKN1, SKN2, SKN7, SLA1, KER1, SLN1,
SLY41, SMC4, SMI1, SMP2, SNF1, SNF2, SNF5, SNG3, SNT1, SOD1, SOD4, SOG2, SOL1, SOL3, SOU1, SOU2, SPO7, SPO72, SPP1, SPT20, SPT5, SPT6, SRB1, SRB9, SRD1,
SRO77, SRR1, SRT1, SRV2, SSD1, SSK1, SSK2, SSP96, SSR1, SSU1, SSY1, SSY5, STB3, STD1, STE50, STP1, STP2, STP4, STT3, STV1, SUA71, SUB2, SUC1, SUR7, SWD1,
SWE1, SWI1, SWR1, SYG1, SYS1, TAC1, TAF145, TAL1, TBF1, TCC1, TDH3, TEC1, TEF1, TEF2, TERT, TES15, TFG1, TFP1, TFS1, THI13, THI4, THS1, TIF35, TIP41, TKL1,
TLO1, TLO10, TLO34, TLO9, TOK1, TOP2, TOR1, TOS1, TOS4, TPI1, TPO3, TPO4, TPS1, TPS2, TPS3, TRK1, TRP1, TRP99, TRY4, TRY6, TSA1, TSA1B, TSM1, TUB1, TUB4,
TUP1, TUS1, UBA1, UBC15, UBC8, UBI4, UBP13, UFE1, UGA11, UGA2, ULP3, UME6, UPC2, URA6, VAC7, VAM3, VID21, VID27, VPS1, VPS13, VPS17, VPS21, VPS23, VPS27, VPS4,
VPS52, VPS53, VPS70, VRP1, WAL1, WH11, WHI3, WOR3, WOR4, WSC1, WSC2, WSC4, XKS1, XOG1, XUT1, XYL2, YAF9, YCP4, YCS4, YDC1, YHB4, YKU80, YOX1, YTA6, YVC1,
ZCF1, ZCF10, ZCF15, ZCF16, ZCF17, ZCF25, ZCF26, ZCF29, ZCF3, ZCF31, ZCF32, ZCF35, ZCF38, ZCF4, ZCF6, ZCF7, ZDS1

RNA-seq analysis - TF Over-expression vs WT (indirect evidence; PMID 33860578). Strain SC3514. Condition: Grown in fresh YPD medium for 3h at 30 ºC. Transcription factor gene overexpression on allele A. Genes negatively regulated (1349):
AAH1, AAP1, AAT1, AAT22, ABP140, ACS2, ADE1, ADE12, ADE13, ADE2, ADE4, ADE5,7, ADE6, ADE8, ADK1, ADO1, AGC1, AGE3, AHA1, AHR1, AIP2, ALA1, ALO1, ANB1, APA2,
APL5, APN1, APN2, APT1, ARC18, ARC19, ARC35, ARF1, ARF2, ARG11, ARG3, ARG4, ARG8, ARO10, ARO2, ARO3, ARO8, ARP8, ARR3, ASG1, ASN1, ATO1, ATP14, ATP20, ATP3,
ATP7, ATX1, BAT21, BAT22, BMT9, BRE1, BUD16, BUD20, BUD22, BUL1, C1_00370W_A, NAA25, C1_00450C_A, C1_00460W_A, C1_00510W_A, C1_00700W_A, C1_00810W_A, C1_00880W_A, C1_00970W_A, C1_00980W_A, C1_01090C_A, C1_01150C_A, C1_01530C_A, C1_01580W_A, C1_01680C_A,
C1_01720C_A, C1_01820C_A, C1_01850C_A, C1_01910W_A, C1_01940C_A, C1_01950C_A, C1_02020W_A, C1_02090C_A, C1_02290C_A, C1_02330C_A, C1_02380C_A, C1_02410C_A, C1_02450C_A, C1_02490C_A, C1_02510W_A, C1_02650W_A, C1_02720W_A, C1_02760W_A, C1_02770W_A, C1_02970W_A, C1_03040W_A, C1_03180W_A, C1_03410W_A, C1_03490W_A, C1_03620C_A,
C1_03720C_A, C1_03790C_A, C1_03840W_A, C1_03910C_A, NUE2, C1_03940W_A, C1_03990W_A, C1_04040C_A, C1_04090C_A, C1_04360C_A, C1_04370C_A, C1_04580C_A, C1_04710C_A, C1_04820C_A, C1_04910C_A, C1_04930C_A, C1_04970W_A, C1_05180C_A, C1_05190C_A, C1_05230W_A, C1_05270C_A, C1_05330C_A, C1_05390C_A, C1_05420W_A, C1_05790W_A,
C1_05800C_A, C1_05950C_A, C1_05990C_A, C1_06030C_A, C1_06070W_A, C1_06120C_A, C1_06160W_A, C1_06350W_A, C1_06380C_A, C1_06390W_A, C1_06440C_A, C1_06510C_A, C1_06540C_A, C1_06620C_A, C1_06640C_A, NAA20, C1_06720C_A, C1_06760C_A, C1_06800W_A, C1_07280C_A, C1_07400C_A, C1_07470C_A, C1_07480C_A, C1_07510W_A, C1_07570C_A,
C1_07630W_A, C1_07660W_A, C1_07790C_A, ECO1, C1_07950C_A, C1_07960W_A, NUO4, C1_08080C_A, C1_08140W_A, C1_08470W_A, C1_08490W_A, C1_08630W_A, PRP11, C1_08690W_A, C1_08710W_A, C1_08760W_A, C1_08840W_A, C1_08890C_A, C1_08920W_A, C1_08930C_A, C1_09040C_A, C1_09110W_A, C1_09350W_A, C1_09390W_A, C1_09470C_A,
C1_09500W_A, C1_09620C_A, C1_09710C_A, C1_09810W_A, C1_09910C_A, C1_10080W_A, C1_10190W_A, C1_10330C_A, C1_10340W_A, C1_10560C_A, C1_10570C_A, C1_10620W_A, C1_10690W_A, C1_10730W_A, C1_10950C_A, C1_10970W_A, C1_11000C_A, C1_11050W_A, C1_11100W_A, C1_11110C_A, C1_11150W_A, C1_11160C_A, C1_11390W_A, C1_11410C_A, C1_11760C_A,
C1_11790W_A, C1_11880W_A, C1_11910W_A, CWP419, C1_12000C_A, C1_12110C_A, C1_12280C_A, C1_12370W_A, C1_12480W_A, C1_12540W_A, C1_12610W_A, C1_12630C_A, C1_12640W_A, MMS2, C1_12660W_A, C1_12680W_A, C1_12690C_A, C1_12760W_A, C1_12820C_A, C1_12930C_A, C1_12950W_A, C1_13030C_A, C1_13130C_A, C1_13260W_A, C1_13270W_A,
C1_13370W_A, C1_13720W_A, C1_14090W_A, C1_14160W_A, C2_00600C_A, C2_00810C_A, C2_00870W_A, C2_00880W_A, C2_01030W_A, C2_01060C_A, C2_01070W_A, C2_01160W_A, C2_01190C_A, C2_01230W_A, C2_01240C_A, C2_01260W_A, C2_01510C_A, C2_01570W_A, C2_01630W_A, C2_01650W_A, C2_01740C_A, C2_01760C_A, C2_01820C_A, C2_01860C_A, C2_01900C_A,
C2_01920C_A, C2_02090W_A, C2_02120W_A, C2_02150C_A, C2_02270C_A, C2_02280W_A, C2_02300W_A, C2_02310W_A, C2_02360C_A, C2_02420C_A, C2_02540W_A, C2_02700C_A, C2_02710C_A, C2_02800W_A, ERI1, C2_03130W_A, C2_03260W_A, C2_03450W_A, C2_03830W_A, SMX2, C2_03950W_A, C2_04080W_A, C2_04120C_A, C2_04170C_A, C2_04320W_A,
C2_04330C_A, C2_04340C_A, TIF33, C2_04380C_A, CIS303, C2_04400W_A, C2_04490W_A, C2_04700C_A, C2_04820W_A, C2_04960C_A, C2_04990W_A, C2_05020W_A, C2_05080C_A, C2_05160C_A, C2_05410W_A, C2_05420C_A, C2_05480C_A, C2_05520W_A, ECS2, C2_05670C_A, C2_05710C_A, C2_05750W_A, C2_05760C_A, C2_05800C_A, C2_05840W_A,
C2_05960C_A, C2_06030W_A, C2_06040C_A, C2_06080C_A, C2_06260W_A, C2_06410W_A, C2_06430C_A, C2_06520C_A, SKY2, C2_06650C_A, C2_06660W_A, C2_06760C_A, C2_06770W_A, C2_06790W_A, C2_06800C_A, C2_06930C_A, C2_06950C_A, C2_07030C_A, C2_07040W_A, C2_07080C_A, C2_07200W_A, C2_07220W_A, C2_07420W_A, C2_07430C_A, C2_07510W_A,
NAM8, C2_07540W_A, C2_07680W_A, C2_07800W_A, C2_07810W_A, C2_07860W_A, C2_07920W_A, C2_08060W_A, C2_08160C_A, C2_08180C_A, C2_08200W_A, C2_08530C_A, C2_08580W_A, C2_08650W_A, C2_08660C_A, C2_08720W_A, C2_08840W_A, C2_08900W_A, C2_08910C_A, RPN12, C2_09160W_A, C2_09180W_A, C2_09310C_A, PPR11, C2_09500W_A,
C2_09600C_A, C2_09660W_A, COE1, C2_10060C_A, C2_10120W_A, UBP8, C2_10160W_A, C2_10170C_A, C2_10700C_A, C3_00340W_A, C3_00450C_A, C3_00510W_A, C3_00610W_A, C3_00620C_A, C3_00640W_A, C3_00840C_A, C3_00950C_A, NDU1, C3_00990C_A, C3_01050C_A, C3_01070C_A, C3_01090W_A, C3_01150C_A, C3_01170W_A, C3_01430W_A,

Systematic name: C4_06820C_A
Product: Zn(II)2Cys6 transcription factor CZRF1
